diphthine---ammonia ligase
EC 6.3.1.14
Class: Ligases > Forming carbon-nitrogen bonds > Acid-D-ammonia (or amine) ligases (amide synthases)
Systematic name: diphthine-[translation elongation factor 2]:ammonia ligase (AMP-forming)
Also called: diphthamide synthase; diphthamide synthetase; DPH6 (gene name); ATPBD4 (gene name); diphthine:ammonia ligase (AMP-forming)

[Reaction]
  ATP + diphthine-[translation elongation factor 2] + NH3 = AMP + diphosphate + diphthamide-[translation elongation factor 2]

[Reactions in KEGG]
  ATP + Peptide diphthine + Ammonia + H+ <=> AMP + Diphosphate + Peptide diphthamide (R03613)

[Substrates]
  ATP; diphthine-[translation elongation factor 2]; NH3

[Products]
  AMP; diphosphate; diphthamide-[translation elongation factor 2]

[Comment]
  This amidase catalyses the last step in the conversion of an L-histidine residue in the translation elongation factor EF2 to diphthamide. This factor is found in all archaea and eukaryota, but not in eubacteria, and is the target of bacterial toxins such as the diphtheria toxin and the Pseudomonas exotoxin A (see EC 2.4.2.36, NAD+---diphthamide ADP-ribosyltransferase). The substrate of the enzyme, diphthine, is produced by EC 2.1.1.98, diphthine synthase.

[Orthologs]
  diphthine-ammonia ligase (DPH6, K06927): human DPH6; budding yeast DPH6; Arabidopsis AT3G04480

[History]
  EC 6.3.1.14 created 1990 as EC 6.3.2.22, transferred 2010 to EC 6.3.1.14, modified 2013

[References]
  Moehring TJ and Moehring JM. Mutant cultured cells used to study the synthesis of diphthamide. UCLA Symp Mol Cell Biol New Ser 45:53-63 (1987)
  Moehring JM and Moehring TJ. The post-translational trimethylation of diphthamide studied in vitro. J Biol Chem 263:3840-4 (1988) PMID:3346227
  Su X et al. Chemogenomic approach identified yeast YLR143W as diphthamide synthetase. Proc Natl Acad Sci U S A 109:19983-7 (2012) PMID:23169644
